Herrgård2008_MetabolicNetwork_Yeast (BioModels MODEL0072364382): Arabinose Metabolism
Organism: Saccharomyces cerevisiae
3 reactions.

reaction | equation | compartment | EC | gene rule | PMID
D-arabinose 1-dehydrogenase (NADP) | D-Arabinose + Nicotinamide adenine dinucleotide phosphate <=> D-Arabinono-1,4-lactone + H+ + Nicotinamide adenine dinucleotide phosphate - reduced | cytoplasm | 1.1.1.117 | - | -
D-arabinono-1,4-lactone oxidase | D-Arabinono-1,4-lactone + O2 <=> D-erythro-Ascorbate + Hydrogen peroxide | cytoplasm | 1.1.3.37 | - | 10508108
arabinose reductase | L-Arabinose + H+ + Nicotinamide adenine dinucleotide phosphate - reduced <=> L-Arabinitol + Nicotinamide adenine dinucleotide phosphate | cytoplasm | 1.1.1.21 | - | -